Pathway: AMP biosynthesis via de novo pathway
Organism: Bradyrhizobium diazoefficiens (strain JCM 10833 / BCRC 13528 / IAM 13628 / NBRC 14792 / USDA 110)

Class: Purine metabolism

Sub-pathway: AMP from IMP
Step 1 of 2: Adenylosuccinate synthetase, gene purA (bll7052), UniProt Q89EM1, EC 6.3.4.4
  IMP + L-aspartate + GTP = N(6)-(1,2-dicarboxyethyl)-AMP + GDP + phosphate + 2 H(+) [RHEA:15753]
  Cofactors: Mg(2+)
  Location: Cytoplasm
  Function: Plays an important role in the de novo pathway of purine nucleotide biosynthesis. Catalyzes the first committed step in the biosynthesis of AMP from IMP.
  Evidence for the pathway: by sequence model
